Sources of intracellular ANG II in cardiomyocytes
Review: Intracardiac intracellular angiotensin system in diabetes. Rajesh Kumar, et al. Am J Physiol Regul Integr Comp Physiol. 2012 Mar 1;302(5):R510-R517. PMC3311519, F2

Sources of intracellular ANG II in cardiomyocytes. A, internalization: ANG II-AT1 receptor complex undergoes internalization in the process of cellular signaling. The complex dissociates intracellularly, resulting in the degradation or release of ANG II in the cytoplasm. B, high-glucose stimulation: intracellular synthesis following stimulation with high glucose. The precise intracellular site of ANG II synthesis is not known; however, it appears to occur outside of the secretory pathway. In cardiomyocytes, renin and chymase are involved in intracellular ANG II synthesis. C, isoproterenol stimulation: intracellular synthesis following stimulation with isoproterenol: In this case, ANG II synthesis likely occurs inside the secretory vesicles, due to cosorting of AGT, renin, and ACE. Part of the secretory vesicle ANG II content is released into the cytoplasm, while what remains is secreted outside of the cell. Cytoplasmic ANG II can freely diffuse into nucleus due to the small size. ANG II likely has multiple interaction sites in the cytoplasmic organelles and nucleus.

Automatic matches of the figure's words to Homo sapiens gene names (unchecked): AGT, SLC33A1, TRIM47
